Cell positioning and signaling compensate for stochastic lateral inhibition in the worm vulval developmental pathway
Stochastic Mechanisms of Cell Fate Specification that Yield Random or Robust Outcomes. Robert J. Johnston, et al. Annu Rev Cell Dev Biol. ;26:689-719. PMC3025287, Figure 5

Cell positioning and signaling compensate for stochastic lateral inhibition in the worm vulval developmental pathway. (a) The precursor cells of the anchor cell (AC, orange) and the ventral uterine precursor (VU, blue) have similar lineage origins. Variability (i.e., noise) in cell division rates results in stochastic precursor birth order. The first-born precursor cell has higher LIN-12/Notch activity that biases lateral inhibition. The cell with high LIN-12/Notch takes on the VU fate, whereas the cell with low LIN-12/Notch activity takes on the AC fate. The first division at the MS cell stage has been inverted for illustration purposes (adapted from ). (b) LIN-12 lateral inhibition generates two exclusive fates via a nonautonomous bistable feedback loop (adapted from ). The bHLH transcription factor, HLH-2, mediates this feedback loop. (c) Robustness mechanisms, including reproducible cell positioning and directional LIN-12 signaling, compensate for the stochastic AC/VU decision.

Automatic matches of the figure's words to Caenorhabditis elegans gene names (unchecked): lag-2, lin-12, hlh-2
